# NADH-quinone oxidoreductase subunit N
KEGG ortholog K00343
Symbol: nuoN
EC: 7.1.1.2

[Reactions catalysed]
* Ubiquinone + NADH + H+ + 4 H+ <=> Ubiquinol + NAD+ + 4 H+ (R11945)
* Ubiquinol + Acceptor <=> Ubiquinone + Reduced acceptor (R02166)

[Pathways]
* Oxidative phosphorylation (map00190)
* Metabolic pathways (map01100)

[Modules]
* NADH:quinone oxidoreductase, prokaryotes (M00144)

[Functional classification]
* Enzymes > 7. Translocases > 7.1  Catalysing the translocation of protons > 7.1.1  Linked to oxidoreductase reactions > 7.1.1.2  NADH:ubiquinone reductase (H+-translocating)

[Genes in model organisms]
* Escherichia coli K-12 MG1655: nuoN
* Mycobacterium tuberculosis H37Rv: nuoN
* Pseudomonas aeruginosa PAO1: nuoN

[Cross-references]
* COG: COG1007
* GO: 0008137
* TC: 3.D.1

[References]
* Bongaerts J et al. Transcriptional regulation of the proton translocating NADH dehydrogenase genes (nuoA-N) of Escherichia coli by electron acceptors, electron donors and gene regulators. Mol Microbiol 16:521-34 (1995) PMID:7565112
* Weidner U et al. The gene locus of the proton-translocating NADH: ubiquinone oxidoreductase in Escherichia coli. Organization of the 14 genes and relationship between the derived proteins and subunits of mitochondrial complex I. J Mol Biol 233:109-22 (1993) PMID:7690854
